# Crp - Enterobacteriales (part 1 of 2)

Organism: Enterobacteriales
Source: RegPrecise 3
Regulator type: Transcription factor
Regulation mode: activator (repressor)
Genomes: Salmonella typhimurium LT2 (401 genes); Yersinia pestis KIM (214 genes); Erwinia carotovora subsp. atroseptica SCRI1043 (175 genes); Photorhabdus luminescens subsp. laumondii TTO1 (155 genes); Klebsiella pneumoniae subsp. pneumoniae MGH 78578 (378 genes); Citrobacter koseri ATCC BAA-895 (367 genes); Serratia proteamaculans 568 (283 genes); Enterobacter sp. 638 (327 genes); Edwardsiella tarda EIB202 (169 genes); Escherichia coli str. K-12 substr. MG1655 (473 genes); Proteus mirabilis HI4320 (210 genes); Erwinia amylovora ATCC 49946 (140 genes)
Most common sites: TTGTGTAATACTTGTAACGCTA, AGGTGTTAAATTGATCACGTTT, AAATTTGAAGCAGTTAACGCTA, AAACGTGATCAATTTAACACCT, AAACGTGATAGCCGTCAAACAA, TTTACTGATTTCAATCAAAACC

Regulated gene orthologs, most conserved first:
- guaB (inosine-5'-monophosphate dehydrogenase): 12 of 12 genomes (STM2511, y1362, ECA3209, plu2713, KPN_02834, CKO_00279, Spro_3596, Ent638_2999, ETAE_2787, b2508, PMI1546, EAM_2465)
- guaA (bifunctional GMP synthase/glutamine amidotransferase protein): 12 of 12 genomes (STM2510, y1363, ECA3208, plu2712, KPN_02833, CKO_00280, Spro_3595, Ent638_2998, ETAE_2786, b2507, PMI1545, EAM_2464)
- acs (acetyl-coenzyme A synthetase): 12 of 12 genomes (STM4275, y0510, ECA0808, plu0074, KPN_04478, CKO_03816, Spro_0297, Ent638_0276, ETAE_0188, b4069, PMI3037, EAM_0327)
- argE (acetylornithine deacetylase): 12 of 12 genomes (STM4120, y0309, ECA0191, plu4745, KPN_04246, CKO_03037, Spro_4782, Ent638_4029, ETAE_3483, b3957, PMI3236, EAM_0137)
- aspA (aspartate ammonia-lyase): 12 of 12 genomes (STM4326, y0606, ECA0621, plu4137, KPN_04529, CKO_03696, Spro_0406, Ent638_0326, ETAE_0311, b4139, PMI2546, EAM_0416)
- dcuA (anaerobic C-4-dicarboxylate symporter): 12 of 12 genomes (STM4325, y0605, ECA0620, plu4138, KPN_04528, CKO_03697, Spro_0405, Ent638_0325, ETAE_0310, b4138, PMI2547, EAM_0415)
- atpI (ATP synthase subunit I): 12 of 12 genomes (STM3872, y4142, ECA4519, plu0047, KPN_04144, CKO_00079, Spro_0001, Ent638_4125, ETAE_3526, b3739, PMI3057, EAM_3481)
- atpB (ATP synthase subunit A): 12 of 12 genomes (STM3871, y4141, ECA4518, plu0046, KPN_04143, CKO_00078, Spro_0002, Ent638_4126, ETAE_3527, b3738, PMI3058, EAM_3480)
- atpE (ATP synthase subunit C): 12 of 12 genomes (STM3870, y4140, ECA4517, plu0045, KPN_04142, CKO_00077, Spro_0003, Ent638_4127, ETAE_3528, b3737, PMI3059, EAM_3479)
- atpF (ATP synthase subunit B): 12 of 12 genomes (STM3869, y4139, ECA4516, plu0044, KPN_04141, CKO_00076, Spro_0004, Ent638_4128, ETAE_3529, b3736, PMI3060, EAM_3478)
- atpH (ATP synthase subunit D): 12 of 12 genomes (STM3868, y4138, ECA4515, plu0043, KPN_04140, CKO_00075, Spro_0005, Ent638_4129, ETAE_3530, b3735, PMI3061, EAM_3477)
- atpA (ATP synthase subunit A): 12 of 12 genomes (STM3867, y4137, ECA4514, plu0042, KPN_04139, CKO_00073, Spro_0006, Ent638_4130, ETAE_3531, b3734, PMI3062, EAM_3476)
- atpG (ATP synthase subunit C): 12 of 12 genomes (STM3866, y4136, ECA4513, plu0041, KPN_04138, CKO_00071, Spro_0007, Ent638_4131, ETAE_3532, b3733, PMI3063, EAM_3475)
- atpD (ATP synthase subunit B): 12 of 12 genomes (STM3865, y4135, ECA4512, plu0040, KPN_04137, CKO_00070, Spro_0008, Ent638_4132, ETAE_3533, b3732, PMI3064, EAM_3474)
- atpC (ATP synthase epsilon subunit): 12 of 12 genomes (STM3864, y4134, ECA4511, plu0039, KPN_04136, CKO_00069, Spro_0009, Ent638_4133, ETAE_3534, b3731, PMI3065, EAM_3473)
- cdd (cytidine deaminase): 12 of 12 genomes (STM2183, y2657, ECA2830, plu1547, KPN_02584, CKO_00646, Spro_1568, Ent638_2746, ETAE_1162, b2143, PMI0643, EAM_2202)
- fruK (1-phosphofructokinase): 12 of 12 genomes (STM2205, y2886, ECA2728, plu2858, KPN_02599, CKO_00614, Spro_3229, Ent638_2762, ETAE_2302, b2168, PMI2157, EAM_2222)
- fxsA (suppressor of F plamsid exlusion of phage T7): 12 of 12 genomes (STM4327, y0607, ECA0623, plu4136, KPN_04530, CKO_03695, Spro_0407, Ent638_0327, ETAE_0312, b4140, PMI2545, EAM_0417)
- gapA (glyceraldehyde-3-phosphate dehydrogenase): 12 of 12 genomes (STM1290, y2165, ECA2344, plu2558, KPN_01197, CKO_01800, Spro_2728, Ent638_1675, ETAE_1483, b1779, PMI1504, EAM_1931)
- nagE (PTS system, N-acetylglucosamine-specific IIA component (EC 2.7.1.69) / PTS system, N-acetylglucosamine-specific IIB component (EC 2.7.1.69) / PTS system, N-acetylglucosamine-specific IIC component (EC 2.7.1.69)): 12 of 12 genomes (STM0685, y1203, ECA1327, plu1318, KPN_00700, CKO_02485, Spro_1228, Ent638_1194, ETAE_2616, b0679, PMI0455, EAM_1148)
- udp (Uridine phosphorylase (EC 2.4.2.3)): 12 of 12 genomes (STM3968, y0444, ECA0185, plu4417, KPN_04327, CKO_00173, Spro_0244, Ent638_3962, ETAE_0143, b3831, PMI3532, EAM_0200)
- msrB (methionine sulfoxide reductase B): 12 of 12 genomes (STM1291, y2164, ECA2343, plu2557, KPN_01198, CKO_01799, Spro_2727, Ent638_1676, ETAE_1484, b1778, PMI1503, EAM_1930)
- b1777 (conserved hypothetical protein): 12 of 12 genomes (STM1292, y2163, ECA2342, plu2556, KPN_01199, CKO_01798, Spro_2726, Ent638_1677, ETAE_1485, b1777, PMI1502, EAM_1929)
- mlc (ROK family transcriptional regulatory protein): 12 of 12 genomes (STM1488, y2110, ECA2258, plu2226, KPN_01574, CKO_01593, Spro_2283, Ent638_1919, ETAE_1713, b1594, PMI1292, EAM_1710)
- adhE (Alcohol dehydrogenase (EC 1.1.1.1); Acetaldehyde dehydrogenase (EC 1.2.1.10)): 12 of 12 genomes (STM1749, y2023, ECA2326, plu2496, KPN_02199, CKO_01318, Spro_2704, Ent638_2304, ETAE_1508, b1241, PMI1486, EAM_1900)
- hupB (HU, DNA-binding transcriptional regulator, beta subunit): 12 of 12 genomes (STM0451, y1030, ECA1151, plu3866, KPN_00402, CKO_02720, Spro_1098, Ent638_0907, ETAE_0995, b0440, PMI0118, EAM_0995)
- pdhR (Transcriptional repressor for pyruvate dehydrogenase complex): 11 of 12 genomes (STM0151, y0766, ECA3790, KPN_00117, CKO_03260, Spro_4012, Ent638_0659, ETAE_0658, b0113, PMI2047, EAM_0746)
- aceE (Pyruvate dehydrogenase E1 component (EC 1.2.4.1)): 11 of 12 genomes (STM0152, y0767, ECA3789, KPN_00118, CKO_03259, Spro_4011, Ent638_0660, ETAE_0659, b0114, PMI2046, EAM_0747)
- aceF (Dihydrolipoamide acetyltransferase component of pyruvate dehydrogenase complex (EC 2.3.1.12)): 11 of 12 genomes (STM0153, y0768, ECA3788, KPN_00119, CKO_03258, Spro_4010, Ent638_0661, ETAE_0660, b0115, PMI2045, EAM_0748)
- yjcH (membrane protein): 11 of 12 genomes (STM4274, y0509, ECA0807, plu0073, KPN_04477, CKO_03817, Spro_0296, Ent638_0275, b4068, PMI3038, EAM_0326)
- actP (acetate permease): 11 of 12 genomes (STM4273, y0508, ECA0806, plu0072, KPN_04476, CKO_03818, Spro_0295, Ent638_0274, b4067, PMI3039, EAM_0325)
- deaD (ATP-independent RNA helicase): 11 of 12 genomes (STM3280.S, y0696, ECA0718, plu4523, KPN_03570, CKO_04559, Spro_0495, Ent638_3599, ETAE_0411, PMI3424, EAM_3065)
- fruB (PTS system, fructose-specific IIA/FPr component): 11 of 12 genomes (STM2206, y2887, ECA2729, plu1992, KPN_02600, CKO_00613, Spro_3230, Ent638_2763, ETAE_2303, b2169, EAM_2223)
- fruA (PTS system, fructose-specific IIBC component): 11 of 12 genomes (STM2204, y2885, ECA2727, plu1993, KPN_02598, CKO_00615, Spro_3228, Ent638_2761, ETAE_2301, b2167, EAM_2221)
- yeaD (Aldose 1-epimerase): 11 of 12 genomes (STM1289, y2166, ECA2345, KPN_01196, CKO_01801, Spro_2729, Ent638_1674, ETAE_1482, b1780, PMI1505, EAM_1932)
- glpD (glycerol-3-phosphate dehydrogenase): 11 of 12 genomes (STM3526, y3891, ECA4141, KPN_03792, CKO_04845, Spro_4642, Ent638_3835, ETAE_3312, b3426, PMI2930, EAM_3265)
- glpT (glycerol-3-phosphate transporter): 11 of 12 genomes (STM2283, ECA4166, plu4119, KPN_02646, CKO_00537, Spro_0199, Ent638_2804, ETAE_3116, b2240, PMI3591, EAM_0195)
- nagB (Glucosamine-6-phosphate deaminase (EC 3.5.99.6)): 11 of 12 genomes (STM0684, y1202, ECA1326, KPN_00699, CKO_02486, Spro_1227, Ent638_1193, ETAE_2617, b0678, PMI0454, EAM_1147)
- nagA (N-acetylglucosamine-6-phosphate deacetylase (EC 3.5.1.25)): 11 of 12 genomes (STM0683, y1201, ECA1325, KPN_00698, CKO_02487, Spro_1226, Ent638_1192, ETAE_2618, b0677, PMI0453, EAM_1146)
- nagC (N-acetylglucosamine-6P-responsive transcriptional repressor NagC, ROK family): 11 of 12 genomes (STM0682, y1200, ECA1324, KPN_00697, CKO_02488, Spro_1225, Ent638_1191, ETAE_2619, b0676, PMI0452, EAM_1145)
- ndh (NADH dehydrogenase (EC 1.6.99.3)): 11 of 12 genomes (STM1211, y1777, ECA1815, plu2821, KPN_01106, Spro_1926, Ent638_1624, ETAE_2070, b1109, PMI0875, EAM_1473)
- pck (Phosphoenolpyruvate carboxykinase [ATP] (EC 4.1.1.49)): 11 of 12 genomes (STM3500, y3918, ECA4106, plu0100, KPN_03773, CKO_04825, Spro_4617, Ent638_3816, ETAE_3277, b3403, PMI3015)
- cyaA (Adenylate cyclase (EC 4.6.1.1)): 11 of 12 genomes (STM3939, y0382, ECA4187, plu4643, KPN_04305, CKO_00148, Spro_0179, Ent638_3986, ETAE_0119, b3806, PMI3333)
- rpoS (RNA polymerase sigma factor RpoS): 10 of 12 genomes (STM2924, y0834, ECA3530, CKO_04101, Spro_0832, Ent638_3212, ETAE_2873, b2741, PMI2236, EAM_2679)
- aaeR (LysR-family transcriptional regulator): 10 of 12 genomes (STM3367, y0180, ECA0276, KPN_03652, CKO_04651, Spro_4393, Ent638_3680, ETAE_3129, b3243, EAM_3128)
- aroH (phospho-2-dehydro-3-deoxyheptonate aldolase): 10 of 12 genomes (STM1347, y1928, plu2630, KPN_02162, CKO_01728, Spro_2172, Ent638_1743, ETAE_1792, b1704, PMI1423)
- clpS (ATP-dependent Clp protease adaptor protein): 10 of 12 genomes (STM0944, plu1593, KPN_00914, CKO_02199, Spro_1673, Ent638_1398, ETAE_2208, b0881, PMI0689, EAM_1320)
- clpA (ATP-dependent CLP protease ATP-binding subunit): 10 of 12 genomes (STM0945, plu1594, KPN_00915, CKO_02198, Spro_1674, Ent638_1399, ETAE_2207, b0882, PMI0690, EAM_1321)
- deoC (2-deoxyribose-5-phosphate aldolase): 10 of 12 genomes (STM4567, y3743, ECA0727, KPN_04837, CKO_03410, Spro_0660, Ent638_0541, b4381, PMI2416, EAM_0615)
- deoA (thymidine phosphorylase): 10 of 12 genomes (STM4568, y3742, ECA0728, KPN_04838, CKO_03409, Spro_0661, Ent638_0542, b4382, PMI2415, EAM_0616)
- deoB (phosphopentomutase): 10 of 12 genomes (STM4569, y3741, ECA0729, KPN_04839, CKO_03408, Spro_0662, Ent638_0543, b4383, PMI2414, EAM_0617)
- epd (D-erythrose 4-phosphate dehydrogenase): 10 of 12 genomes (STM3070, y3309, ECA3913, KPN_03356, CKO_04297, Ent638_3340, ETAE_2958, b2927, PMI0241, EAM_2813)
- pgk (phosphoglycerate kinase): 10 of 12 genomes (STM3069, y3308, ECA3912, KPN_03355, CKO_04296, Ent638_3339, ETAE_2957, b2926, PMI0242, EAM_2812)
- fadH (2,4-dienoyl-CoA reductase [NADPH] (2,4-dienoyl coenzyme A reductase)): 10 of 12 genomes (STM3219, y3589, plu3990, KPN_03510, CKO_04487, Spro_4309, Ent638_3539, b3081, PMI3702, EAM_0507)
- glpA (sn-glycerol-3-phosphate dehydrogenase subunit A): 10 of 12 genomes (STM2284, y0404, ECA4165, KPN_02647, CKO_00536, Spro_0200, Ent638_2805, ETAE_3115, b2241, PMI3592)
- glpB (Glycerol-3-phosphate dehydrogenase subunit B): 10 of 12 genomes (STM2285, y0405, ECA4164, KPN_02648, CKO_00535, Spro_0201, Ent638_2806, ETAE_3114, b2242, PMI3593)
- glpC (anaerobic glycerol-3-phosphate dehydrogenase subunit C): 10 of 12 genomes (STM2286, y0406, ECA4163, KPN_02649, CKO_00534, Spro_0202, Ent638_2807, ETAE_3113, b2243, PMI3594)
- glpF (facilitator for glycerol uptake): 10 of 12 genomes (STM4087, y0046, ECA4266, KPN_04010, Spro_4797, Ent638_4046, ETAE_3441, b3927, PMI3211, EAM_0119)
- glpK (glycerol kinase): 10 of 12 genomes (STM4086, y0047, ECA4267, KPN_04011, Spro_4798, Ent638_4047, ETAE_3442, b3926, PMI3210, EAM_0118)
- gntK (gluconate kinase 1): 10 of 12 genomes (STM3542, plu0497, KPN_03801, CKO_04856, Spro_4497, Ent638_3845, ETAE_0135, b3437, PMI2673, EAM_3275)
- gntU (Low-affinity gluconate transporter (Gluconate permease)): 10 of 12 genomes (STM3541, plu0498, KPN_03800, CKO_04855, Spro_4498, Ent638_3844, ETAE_0134, b4476, PMI2672, EAM_3274)
- lpp (major outer membrane lipoprotein): 10 of 12 genomes (STM1377, ECA1866, KPN_02134, CKO_01710, Spro_2186, Ent638_1767, ETAE_1852, b1677, PMI1409, EAM_1656)
- ompW (outer membrane protein W): 10 of 12 genomes (STM1732, y2044, plu2478, KPN_01248, CKO_01333, Spro_2674, Ent638_2283, ETAE_1528, b1256, PMI1350)
- ptsG (PTS system, glucose-specific IIB component (EC 2.7.1.69) / PTS system, glucose-specific IIC component (EC 2.7.1.69)): 10 of 12 genomes (STM1203, y1767, ECA1805, KPN_01099, CKO_01957, Spro_1914, Ent638_1616, b1101, PMI2292, EAM_1466)
- ychH (membrane protein): 10 of 12 genomes (STM1782, y2296, ECA2185, plu2065, KPN_02241, CKO_01260, Spro_1985, Ent638_2343, b1205, EAM_1581)
- yohJ (LrgA family protein): 10 of 12 genomes (STM2181, y2654, ECA2828, KPN_02582, CKO_00648, Spro_1570, Ent638_2744, ETAE_1164, b2141, PMI0645)
- yohK (LrgB family protein): 10 of 12 genomes (STM2182, y2655, ECA2829, KPN_02583, CKO_00647, Spro_1569, Ent638_2745, ETAE_1163, b2142, PMI0644)
- argB (Acetylglutamate kinase (EC 2.7.2.8)): 10 of 12 genomes (STM4122, y0311, ECA0193, plu4743, CKO_03035, Spro_4780, Ent638_4027, ETAE_3481, PMI3238, EAM_0138)
- argH (Argininosuccinate lyase (EC 4.3.2.1)): 10 of 12 genomes (STM4123, y0312, ECA0194, plu4741, CKO_03034, Spro_4778, Ent638_4026, ETAE_3479, PMI3240, EAM_0140)
- hupA (DNA-binding protein HU-alpha (HU-2)): 10 of 12 genomes (y0499, ECA0238, plu0492, KPN_04382, CKO_02986, Spro_0290, Ent638_0213, ETAE_0183, b4000, PMI2771)
- raiA (stationary phase translation inhibitor and ribosome stability factor): 10 of 12 genomes (ECA3349, plu1266, KPN_02919, CKO_03918, Spro_0882, Ent638_3076, ETAE_2834, b2597, PMI0391, EAM_2617)
- fadL (Long-chain fatty acid transport protein): 9 of 12 genomes (STM2391, ECA3081, KPN_02726, CKO_00446, Spro_3381, Ent638_2884, b2344, PMI1810, EAM_2348)
- araB (L-ribulokinase): 9 of 12 genomes (STM0103, y2095, ECA2274, KPN_00062, CKO_03319, Spro_2244, Ent638_0610, b0063, EAM_1697)
- araA (L-arabinose isomerase): 9 of 12 genomes (STM0102, y2094, ECA2275, KPN_00061, CKO_03320, Spro_2243, Ent638_0609, b0062, EAM_1696)
- fadD (long-chain-fatty-acid--CoA ligase): 9 of 12 genomes (STM1818, y2236, ECA2372, plu2134, KPN_02322, Spro_2760, b1805, PMI1166, EAM_1956)
- rnd (ribonuclease D): 9 of 12 genomes (STM1817, y2235, ECA2371, plu2135, KPN_02321, Spro_2759, b1804, PMI1167, EAM_1955)
- focA (formate transporter): 9 of 12 genomes (STM0974, y2789, ECA2596, plu1614, KPN_00932, CKO_02167, Ent638_1424, b0904, PMI0706)
- pflB (formate acetyltransferase): 9 of 12 genomes (STM0973, y2790, ECA2597, plu1613, KPN_00931, CKO_02168, Ent638_1423, b0903, PMI0705)
- galT (galactose-1-phosphate uridylyltransferase): 9 of 12 genomes (STM0775, y3044, ECA3171, plu0575, KPN_00772, CKO_02377, Spro_1292, ETAE_2565, b0758)
- galK (galactokinase): 9 of 12 genomes (STM0774, y3045, ECA3170, plu0576, KPN_00771, CKO_02378, Spro_1291, ETAE_2566, b0757)
- galM (aldose 1-epimerase): 9 of 12 genomes (STM0773, y3046, ECA1388, plu0577, KPN_00770, CKO_02379, Spro_1290, ETAE_2567, b0756)
- glpQ (glycerophosphoryl diester phosphodiesterase): 9 of 12 genomes (STM2282, ECA4167, plu4120, KPN_02645, CKO_00538, Spro_0198, ETAE_3117, b2239, PMI3590)
- nagD (Phosphatase NagD predicted to act in N-acetylglucosamine utilization subsystem): 9 of 12 genomes (STM0681, y1199, KPN_00696, CKO_02489, Spro_1224, Ent638_1190, ETAE_2621, b0675, EAM_1144)
- nupC (Nucleoside permease NupC): 9 of 12 genomes (STM2409, y1499, ECA3183, plu1399, CKO_00402, Spro_3416, Ent638_2927, b2393, PMI1822)
- sdaC (Serine transporter): 9 of 12 genomes (STM2970, y2862, ECA3158, KPN_03139, CKO_04152, Ent638_3249, b2796, PMI0672, EAM_1294)
- serA (D-3-phosphoglycerate dehydrogenase): 9 of 12 genomes (STM3062, y3301, ECA3905, plu3605, KPN_03348, Spro_3923, Ent638_3332, b2913, PMI2031)
- CKO_00488 (LacI-family transcriptional regulator): 9 of 12 genomes (STM2345, y1619, ECA3772, plu1978, KPN_01748, CKO_00488, Ent638_2847, ETAE_3025, PMI1778)
- xylA (Xylose isomerase (EC 5.3.1.5)): 9 of 12 genomes (STM3661, y4057, ECA0097, plu2275, KPN_03929, CKO_05021, Spro_0098, Ent638_0156, b3565)
- xylR (Xylose activator XylR (AraC family)): 9 of 12 genomes (STM3662, y4053, ECA0101, KPN_03933, CKO_05026, Spro_0102, Ent638_0152, b3569, PMI1276)
- ychE (putative channel protein): 9 of 12 genomes (STM1748, plu2495, KPN_02198, CKO_01319, Spro_2703, Ent638_2303, b1242, PMI1485, EAM_1899)
- ygbK (hypothetical protein): 9 of 12 genomes (STM2917, y2952, ECA4328, plu2508, KPN_01604, Spro_1491, ETAE_1923, b2737, EAM_1107)
- argC (N-acetyl-gamma-glutamyl-phosphate reductase (EC 1.2.1.38)): 9 of 12 genomes (STM4121, y0310, ECA0192, plu4744, CKO_03036, Spro_4781, Ent638_4028, ETAE_3482, PMI3237)
- ugpB (Glycerol-3-phosphate ABC transporter, periplasmic glycerol-3-phosphate-binding protein (TC 3.A.1.1.3)): 9 of 12 genomes (STM3557, y0434, ECA2429, KPN_03813, CKO_04874, Ent638_3856, ETAE_3321, b3453, EAM_3285)
- mtlA (PTS system, mannitol-specific IIC component (EC 2.7.1.69) / PTS system, mannitol-specific IIB component (EC 2.7.1.69) / PTS system, mannitol-specific IIA component (EC 2.7.1.69)): 9 of 12 genomes (STM3685, y4087, ECA0087, KPN_03942, CKO_05054, Spro_0072, Ent638_0136, b3599, EAM_3416)
- mtlD (Mannitol-1-phosphate 5-dehydrogenase (EC 1.1.1.17)): 9 of 12 genomes (STM3686, y4086, ECA0088, KPN_03943, CKO_05055, Spro_0073, Ent638_0135, b3600, EAM_3417)
- mtlR (Mannitol operon repressor): 9 of 12 genomes (STM3687, y4085, ECA0089, KPN_03944, CKO_05056, Spro_0074, Ent638_0134, b3601, EAM_3418)
- deoD (purine nucleoside phosphorylase): 9 of 12 genomes (y3740, ECA0730, KPN_04840, CKO_03407, Spro_0663, Ent638_0544, b4384, PMI2413, EAM_0618)
- crp (cyclic AMP receptor protein): 8 of 12 genomes (STM3466, y3956, KPN_03743, CKO_04777, Spro_4580, Ent638_3784, b3357, PMI2820)
- cspD (cold shock-like protein): 8 of 12 genomes (STM0943, plu1592, KPN_00913, CKO_02200, Spro_1672, Ent638_1397, b0880, PMI0688)
- cycA2 (D-alanine/D-serine/glycine permease): 8 of 12 genomes (STM4398, y2447, plu1965, KPN_04601, CKO_03624, Ent638_0378, b4208, PMI1614)
- cysQ (PAPS (adenosine 3'-phosphate 5'-phosphosulfate) 3'(2'),5'-bisphosphate nucleotidase): 8 of 12 genomes (STM4404, ECA3601, KPN_04608, CKO_03615, Spro_0454, Ent638_0393, b4214, EAM_0455)
- dadA (D-amino acid dehydrogenase small subunit): 8 of 12 genomes (STM1803, plu2561, KPN_02309, CKO_01193, Spro_2746, Ent638_2363, b1189, PMI1509)
- dadX (alanine racemase): 8 of 12 genomes (STM1802, plu2560, KPN_02308, CKO_01194, Spro_2745, Ent638_2362, b1190, PMI1508)
- dctA (C4-dicarboxylate transport protein): 8 of 12 genomes (STM3614, ECA4362, plu3205, KPN_03878, CKO_04970, ETAE_3379, b3528, EAM_3380)
- galP (sugar transporter): 8 of 12 genomes (STM3091, KPN_03376, CKO_04318, Spro_1160, Ent638_3347, ETAE_2966, b2943, EAM_2827)
- glnA (glutamine synthetase): 8 of 12 genomes (STM4007, ECA0029, KPN_04178, CKO_03140, Spro_4881, ETAE_3493, b3870, PMI2882)
- hutU (urocanate hydratase): 8 of 12 genomes (STM0790, y4038, plu3193, KPN_00795, CKO_02357, Spro_0805, Ent638_1263, EAM_1253)
- hutH (histidine ammonia-lyase): 8 of 12 genomes (STM0791, y4037, plu3192, KPN_00796, CKO_02356, Spro_0804, Ent638_1264, EAM_1254)
- malT (transcriptional regulator MalT): 8 of 12 genomes (STM3515, y3900, KPN_03788, CKO_04840, Spro_4637, Ent638_3831, ETAE_3303, b3418)
- ompA (outer membrane protein A): 8 of 12 genomes (STM1070, ECA1751, KPN_00986, CKO_02111, Spro_1754, Ent638_1469, ETAE_1267, b0957)
- ppiA (Peptidyl-prolyl cis-trans isomerase ppiA precursor (EC 5.2.1.8)): 8 of 12 genomes (STM3472, y3951, KPN_03749, CKO_04785, Spro_4589, Ent638_3790, b3363, EAM_3229)
- putP (Proline/sodium symporter PutP (TC 2.A.21.2.1)): 8 of 12 genomes (STM1125, ECA4218, plu1958, CKO_02041, Spro_2930, Ent638_1542, b1015, PMI1615)
- spr (predicted peptidase, outer membrane lipoprotein): 8 of 12 genomes (STM2214, y2908, ECA2735, KPN_02608, Ent638_2771, ETAE_2298, b2175, PMI0831)
- tsx (Nucleoside-specific channel-forming protein Tsx precursor): 8 of 12 genomes (STM0413, ECA3796, KPN_00363, CKO_02750, Ent638_0879, ETAE_2935, b0411, EAM_2589)
- xylB (Xylulose kinase (EC 2.7.1.17)): 8 of 12 genomes (STM3660, y4058, ECA0096, KPN_03928, CKO_05020, Spro_0097, Ent638_0157, b3564)
- ygbJ (D-beta-hydroxybutyrate dehydrogenase (EC 1.1.1.30)): 8 of 12 genomes (STM2918, ECA4327, plu2507, KPN_01605, Spro_1492, ETAE_1922, b2736, EAM_1106)
- mtgA (monofunctional biosynthetic peptidoglycan transglycosylase): 8 of 12 genomes (STM3326, ECA0317, KPN_03617, CKO_04611, Spro_4340, b3208, PMI3680, EAM_3109)
- acnB (Aconitate hydratase 2 (EC 4.2.1.3)): 8 of 12 genomes (STM0158, y0771, ECA3778, plu3619, KPN_00124, Spro_4008, b0118, PMI2040)
- lpdA (Dihydrolipoamide dehydrogenase of pyruvate dehydrogenase complex (EC 1.8.1.4) @ Dihydrolipoamide dehydrogenase (EC 1.8.1.4)): 8 of 12 genomes (STM0154, y0769, plu3621, KPN_00120, CKO_03256, Spro_4009, b0116, PMI2044)
- serC (Phosphoserine aminotransferase (EC 2.6.1.52)): 8 of 12 genomes (STM0977, y2784, ECA2594, KPN_00935, CKO_02165, Ent638_1427, b0907, PMI0711)
- aroA (5-Enolpyruvylshikimate-3-phosphate synthase (EC 2.5.1.19)): 8 of 12 genomes (STM0978, y2783, ECA2593, KPN_00936, CKO_02164, Ent638_1428, ETAE_2177, b0908)
- ugpA (SN-glycerol-3-phosphate transport system permease protein UgpA (TC 3.A.1.1.3)): 8 of 12 genomes (STM3556, y0435, KPN_03812, CKO_04873, Ent638_3855, ETAE_3320, b3452, EAM_3284)
- ugpE (SN-glycerol-3-phosphate transport system permease protein UgpE (TC 3.A.1.1.3)): 8 of 12 genomes (STM3555, y0436, KPN_03811, CKO_04872, Ent638_3854, ETAE_3319, b3451, EAM_3283)
- ugpC (SN-glycerol-3-phosphate transport ATP-binding protein UgpC (TC 3.A.1.1.3)): 8 of 12 genomes (STM3554, y0437, KPN_03810, CKO_04871, Ent638_3853, ETAE_3318, b3450, EAM_3282)
- ugpQ (Glycerophosphoryl diester phosphodiesterase (EC 3.1.4.46)): 8 of 12 genomes (STM3553, y0438, KPN_03809, CKO_04870, Ent638_3852, ETAE_3317, b3449, EAM_3281)
- dcuB (C4-dicarboxylate transporter DcuB): 8 of 12 genomes (STM4301, ECA1533, CKO_03748, Spro_3863, Ent638_2479, ETAE_2844, b4123, PMI0389)
- aceB (malate synthase A): 8 of 12 genomes (STM4183, y0015, ECA3991, plu4396, CKO_03906, Spro_4503, b4014, PMI2764)
- aceA (isocitrate lyase): 8 of 12 genomes (STM4184, y0016, ECA3990, plu4395, CKO_03905, Spro_4502, b4015, PMI2763)
- malP (maltodextrin phosphorylase): 8 of 12 genomes (y3901, KPN_03787, CKO_04838, Spro_4636, Ent638_3830, ETAE_3304, b3417, EAM_3261)
- malQ (4-alpha-glucanotransferase): 8 of 12 genomes (y3902, KPN_03786, CKO_04837, Spro_4635, Ent638_3829, ETAE_3305, b3416, EAM_3260)
- uxaC (Uronate isomerase (EC 5.3.1.12)): 8 of 12 genomes (y3600, ECA0645, KPN_03520, CKO_04494, Spro_4321, Ent638_3546, ETAE_0436, b3092)
- metK (S-adenosylmethionine synthetase (EC 2.5.1.6)): 7 of 12 genomes (STM3090, plu3683, KPN_03375, CKO_04317, Ent638_3346, b2942, PMI2095)
- cpdB (2',3'-cyclic-nucleotide 2'-phosphodiesterase precursor): 7 of 12 genomes (STM4403, y0653, KPN_04607, CKO_03616, Spro_0453, Ent638_0392, b4213)
- dsdC (DNA-binding transcriptional dual regulator): 7 of 12 genomes (STM3800, plu1968, KPN_04079, CKO_00019, Spro_2451, b2364, PMI0184)
- galE2 (UDP-galactose-4-epimerase): 7 of 12 genomes (STM0776, y3043, ECA1389, KPN_00773, CKO_02376, ETAE_2564, b0759)
- glk (glucokinase): 7 of 12 genomes (STM2403, y1505, KPN_02738, CKO_00412, Spro_3407, Ent638_2921, b2388)
- glnL (nitrogen regulation protein NR(II)): 7 of 12 genomes (STM4006, ECA0028, KPN_04177, Spro_4882, ETAE_3494, b3869, PMI2883)
- glnG (nitrogen regulation protein NR(I)): 7 of 12 genomes (STM4005, ECA0027, KPN_04176, Spro_4883, ETAE_3495, b3868, PMI2884)
- glpE (thiosulfate sulfurtransferase): 7 of 12 genomes (STM3525, plu0197, KPN_03791, CKO_04844, Ent638_3834, b3425, EAM_3264)
- glpR2 (DNA-binding transcriptional repressor): 7 of 12 genomes (STM3523, plu0195, KPN_03789, Ent638_3832, b3423, PMI2929, EAM_3262)
- hemC (porphobilinogen deaminase): 7 of 12 genomes (STM3938, KPN_04304, CKO_00147, Spro_0178, Ent638_3987, ETAE_0118, b3805)
- hemD (uroporphyrinogen-III synthase): 7 of 12 genomes (STM3937, KPN_04303, CKO_00146, Spro_0177, Ent638_3988, ETAE_0117, b3804)
- hemX (uroporphyrinogen III methylase): 7 of 12 genomes (STM3936, KPN_04302, CKO_00145, Spro_0176, Ent638_3989, ETAE_0116, b3803)
- hemY (HemY protein): 7 of 12 genomes (STM3935, KPN_04301, CKO_00144, Spro_0175, Ent638_3990, ETAE_0115, b3802)
- hpt (hypoxanthine phosphoribosyltransferase): 7 of 12 genomes (STM0170, plu0860, KPN_00133, CKO_03242, Ent638_0673, b0125, PMI0160)
- malE (maltose ABC transporter periplasmic protein): 7 of 12 genomes (STM4229, y0028, plu0458, KPN_04423, CKO_03881, Spro_4472, b4034)
- malF (ABC superfamily (membrane), maltose transport protein): 7 of 12 genomes (STM4228, y0027, plu0459, KPN_04422, CKO_03883, Spro_4473, b4033)
- malG (ABC superfamily (membrane), maltose transport protein): 7 of 12 genomes (STM4227, y0026, plu0460, KPN_04421, CKO_03884, Spro_4474, b4032)
- rhaS (L-rhamnose operon regulatory protein RhaS): 7 of 12 genomes (STM4048, y0590, ECA0441, KPN_04214, CKO_03099, Ent638_4066, b3905)
- rnk (Regulator of nucleoside diphosphate kinase): 7 of 12 genomes (STM0616, plu4046, CKO_02549, Spro_4382, Ent638_1148, ETAE_0492, b0610)
- ybiH (putative transcriptional regulator): 7 of 12 genomes (STM0819, KPN_00824, CKO_02331, Spro_1330, Ent638_1287, b0796, PMI0619)
- ybhG (hypothetical protein): 7 of 12 genomes (STM0818, KPN_00823, CKO_02332, Spro_1329, Ent638_1286, b0795, PMI0618)
- ybhF (ABC transporter-related protein): 7 of 12 genomes (STM0817, KPN_00822, CKO_02333, Spro_1328, Ent638_1285, b0794, PMI0617)
- ybhS (ABC-2 type transporter): 7 of 12 genomes (STM0816, KPN_00821, CKO_02334, Spro_1327, Ent638_1284, b0793, PMI0616)
- ybhR (ABC-2 type transporter): 7 of 12 genomes (STM0815, KPN_00820, CKO_02335, Spro_1326, Ent638_1283, b0792, PMI0615)
- ybiT (ABC transporter ATP-binding protein): 7 of 12 genomes (STM0838, y2677, ECA3010, CKO_02298, Ent638_1311, ETAE_2518, b0820)
- ygbI (Hypothetical transcriptional regulator ygbI): 7 of 12 genomes (STM2919, ECA4325, KPN_01606, Spro_1493, ETAE_1921, b2735, EAM_1104)
- elbB (sigma cross-reacting protein 27A (SCRP-27A)): 7 of 12 genomes (STM3327, ECA0316, KPN_03618, CKO_04612, Spro_4341, b3209, PMI3679)
- yhcR (hypothetical protein): 7 of 12 genomes (STM3366, y0179, KPN_03651, CKO_04650, Spro_4392, Ent638_3679, b3242)
- yhjE (Inner membrane metabolite transport protein YhjE): 7 of 12 genomes (STM3609, ECA0769, KPN_03874, CKO_04963, Ent638_3920, b3523, EAM_3376)
- cstA2 (Carbon starvation protein A paralog): 7 of 12 genomes (STM4532, ECA1187, KPN_00616, CKO_02563, Ent638_1130, b0598, PMI0142)
- yrdA (carbonic anhydrase, family 3): 7 of 12 genomes (STM3399, ECA3993, KPN_03680, CKO_04691, Ent638_3711, ETAE_3192, b3279)
- folE (GTP cyclohydrolase I): 7 of 12 genomes (STM2193, KPN_02591, CKO_00638, Spro_1560, Ent638_2753, b2153, PMI0639)
- yeiB (conserved inner membrane protein): 7 of 12 genomes (STM2192, KPN_02590, CKO_00639, Spro_1561, Ent638_2752, b2152, PMI0640)
- galS (Mgl repressor and galactose ultrainduction factor GalS, HTH-type transcriptional regulator): 7 of 12 genomes (STM2191, KPN_02589, CKO_00640, Spro_1562, Ent638_2751, b2151, EAM_2208)
- gdhA (NADP-specific glutamate dehydrogenase (EC 1.4.1.4)): 7 of 12 genomes (STM1299, ECA0051, plu0122, CKO_01789, Ent638_1685, b1761, PMI3008)
- nirB (nitrite reductase (NAD(P)H) subunit): 7 of 12 genomes (STM3474, y3945, ECA4079, CKO_04789, Ent638_3793, b3365, PMI1479)
- nirD (nitrite reductase small subunit): 7 of 12 genomes (STM3475, y3944, ECA4080, CKO_04790, Ent638_3794, b3366, PMI1478)
- gntT (gluconate transporter): 7 of 12 genomes (STM3512, y3875, ECA1840, CKO_04836, Spro_4651, Ent638_3828, b3415)
- araF (L-arabinose-binding periplasmic protein): 7 of 12 genomes (y2096, KPN_02396, CKO_01050, Spro_2245, Ent638_2476, b1901, EAM_1698)
- araG (L-arabinose transporter ATP-binding protein): 7 of 12 genomes (y2097, KPN_02395, CKO_01051, Spro_2246, Ent638_2475, b1900, EAM_1699)
- araH (L-arabinose transporter permease protein): 7 of 12 genomes (y2098, KPN_02394, CKO_01052, Spro_2247, Ent638_2474, b4460, EAM_1700)
- cytR (transcriptional repressor): 7 of 12 genomes (y0297, plu4760, KPN_04229, CKO_03060, ETAE_3434, b3934, PMI3218)
- dusB (tRNA-dihydrouridine synthase B): 7 of 12 genomes (y0213, plu4088, CKO_04672, Ent638_3699, b3260, PMI3623, EAM_3146)
- fis (DNA-binding protein Fis): 7 of 12 genomes (y0214, plu4089, CKO_04673, Ent638_3700, b3261, PMI3622, EAM_3147)
- lacZ (beta-D-galactosidase): 7 of 12 genomes (y1817, ECA1490, KPN_pKPN3p05871, CKO_02825, Ent638_0928, b0344, EAM_0926)
- nudE (ADP compounds hydrolase NudE (EC 3.6.1.-)): 7 of 12 genomes (y3923, KPN_03768, CKO_04820, Spro_4612, Ent638_3810, ETAE_3268, b3397)
- sdhC (Succinate dehydrogenase cytochrome b-556 subunit): 7 of 12 genomes (y3071, ECA1357, Spro_1263, Ent638_1222, ETAE_2588, PMI0565, EAM_1168)
- sdhD (Succinate dehydrogenase hydrophobic membrane anchor protein): 7 of 12 genomes (y3070, ECA1358, Spro_1264, Ent638_1223, ETAE_2587, PMI0566, EAM_1169)
- sdhA (Succinate dehydrogenase flavoprotein subunit (EC 1.3.99.1)): 7 of 12 genomes (y3069, ECA1359, Spro_1265, Ent638_1224, ETAE_2586, PMI0567, EAM_1170)
- sdhB (Succinate dehydrogenase iron-sulfur protein (EC 1.3.99.1)): 7 of 12 genomes (y3068, ECA1360, Spro_1266, Ent638_1225, ETAE_2585, PMI0568, EAM_1171)
- tesB (Acyl-CoA thioesterase II (EC 3.1.2.-)): 7 of 12 genomes (y1043, ECA1162, KPN_00415, CKO_02706, Spro_1111, Ent638_0920, b0452)
- xylF (Xylose ABC transporter, periplasmic xylose-binding protein XylF): 7 of 12 genomes (y4056, ECA0098, KPN_03930, CKO_05022, Spro_0099, Ent638_0155, b3566)
- xylG (D-xylose transport ATP-binding protein XylG): 7 of 12 genomes (y4055, ECA0099, KPN_03931, CKO_05023, Spro_0100, Ent638_0154, b3567)
- xylH (Xylose ABC transporter, permease protein XylH): 7 of 12 genomes (y4054, ECA0100, KPN_03932, CKO_05024, Spro_0101, Ent638_0153, b3568)
- yejG (hypothetical protein): 7 of 12 genomes (y2914, ECA2740, plu2865, KPN_02614, Spro_3250, b2181, EAM_2233)
- csiE (Stationary phase inducible protein CsiE): 6 of 12 genomes (STM2553, y1328, CKO_00245, Spro_3633, b2535, EAM_2496)
- aphA (acid phosphatase/phosphotransferase): 6 of 12 genomes (STM4249, CKO_03845, Ent638_0259, ETAE_3469, b4055, PMI0729)
- chbB (N,N'-diacetylchitobiose-specific PTS system , EIIB component): 6 of 12 genomes (STM1312, y1251, CKO_01763, Spro_0834, Ent638_1706, b1738)
- chbC (N,N'-diacetylchitobiose-specific PTS system , EIIC component): 6 of 12 genomes (STM1313, y1252, CKO_01762, Spro_0835, Ent638_1707, b1737)
- chbR (DNA-binding transcriptional dual regulator): 6 of 12 genomes (STM1315, y1254, CKO_01760, Spro_0837, Ent638_1709, b1735)
- cspE (cold shock protein E): 6 of 12 genomes (STM0629, ECA1294, CKO_02534, Ent638_1159, b0623, EAM_1116)
- cydA (cytochrome d terminal oxidase, polypeptide subunit I): 6 of 12 genomes (STM0740, KPN_00736, Spro_1271, ETAE_2580, b0733, PMI0573)
- cydB (cytochrome D ubiquinol oxidase subunit II): 6 of 12 genomes (STM0741, KPN_00737, Spro_1272, ETAE_2579, b0734, PMI0574)
- ybgE (hypothetical protein): 6 of 12 genomes (STM0743, KPN_00739, Spro_1274, ETAE_2578, b0735, PMI0576)
- dgoR (GntR domain protein): 6 of 12 genomes (STM3830, ECA4419, KPN_04098, Spro_0041, Ent638_0006, b4479)
- dgoK (2-dehydro-3-deoxygalactonokinase): 6 of 12 genomes (STM3829, ECA4418, KPN_04097, Spro_0042, Ent638_0007, b3693)
- dgoA1 (Mandelate racemase/muconate lactonizing enzyme, N-terminal domain protein): 6 of 12 genomes (STM3828, ECA4416, KPN_04095, Spro_0044, Ent638_0009, b4478)
- dgoT (D-galactonate transport): 6 of 12 genomes (STM3827, ECA4415, KPN_04094, Spro_0045, Ent638_0010, b3691)
- dsdX (DsdX permease): 6 of 12 genomes (STM3801, plu1969, KPN_04080, CKO_00020, b2365, PMI0186)
- dsdA (D-serine dehydratase): 6 of 12 genomes (STM3802, KPN_04081, CKO_00021, Spro_2515, b2366, PMI0187)
- flhD (DNA-binding transcriptional dual regulator with FlhC): 6 of 12 genomes (STM1925, CKO_01056, Ent638_2470, ETAE_1336, b1892, PMI1672)
- flhC (DNA-binding transcriptional dual regulator with FlhD): 6 of 12 genomes (STM1924.S, CKO_01057, Ent638_2469, ETAE_1337, b1891, PMI1671)
- fsr (fosmidomycin resistance protein): 6 of 12 genomes (STM0493, KPN_00460, CKO_02670, Spro_1146, Ent638_0958, b0479)
- garD (D-galactarate dehydratase): 6 of 12 genomes (STM3250, ECA3578, KPN_03540, CKO_04527, Ent638_3570, b3128)
- glpG (predicted intramembrane serine protease): 6 of 12 genomes (STM3524, plu0196, KPN_03790, Ent638_3833, b3424, EAM_3263)
- glpX (fructose 1,6-bisphosphatase II): 6 of 12 genomes (STM4085, ECA4268, Spro_4799, Ent638_4048, ETAE_3443, b3925)
- maeB (malic enzyme): 6 of 12 genomes (STM2472, y1449, plu2719, Spro_3472, Ent638_2958, b2463)
- osmY (Osmotically inducible protein OsmY): 6 of 12 genomes (STM4561, ECA0469, plu4248, CKO_03416, Ent638_0535, b4376)
- pepT (peptidase T): 6 of 12 genomes (STM1227, y1791, CKO_01926, Spro_2009, Ent638_1640, b1127)
- ptsH (PTS system phosphocarrier protein): 6 of 12 genomes (STM2431, KPN_02762, Spro_3448, Ent638_2943, b2415, PMI1828)
- ptsI (Phosphoenolpyruvate-protein phosphotransferase of PTS system (EC 2.7.3.9)): 6 of 12 genomes (STM2432, KPN_02763, Spro_3449, Ent638_2944, b2416, PMI1829)
- crr (PTS system, glucose-specific IIA component (EC 2.7.1.69)): 6 of 12 genomes (STM2433, KPN_02764, Spro_3450, Ent638_2945, b2417, PMI1830)
- rhaB (rhamnulokinase): 6 of 12 genomes (STM4047, y0587, KPN_04213, CKO_03100, Ent638_4067, b3904)
- rhaA (L-rhamnose isomerase): 6 of 12 genomes (STM4046, y0586, KPN_04212, CKO_03102, Ent638_4068, b3903)
- rhaD (rhamnulose-1-phosphate aldolase): 6 of 12 genomes (STM4045, y0585, KPN_04211, CKO_03103, Ent638_4069, b3902)
- sdaB (L-serine dehydratase 1): 6 of 12 genomes (STM2971, ECA3159, KPN_03140, Ent638_3250, b2797, PMI0671)
- thrA (Aspartokinase (EC 2.7.2.4) / Homoserine dehydrogenase (EC 1.1.1.3)): 6 of 12 genomes (STM0002, plu0563, CKO_03385, Ent638_0564, b0002, PMI0001)
- thrB (Homoserine kinase (EC 2.7.1.39)): 6 of 12 genomes (STM0003, plu0564, CKO_03384, Ent638_0565, b0003, PMI0002)
- thrC (Threonine synthase (EC 4.2.3.1)): 6 of 12 genomes (STM0004, plu0565, CKO_03383, Ent638_0566, b0004, PMI0003)
- treB (PTS system, trehalose-specific IIB component (EC 2.7.1.69) / PTS system, trehalose-specific IIC component (EC 2.7.1.69)): 6 of 12 genomes (STM4454, plu3288, CKO_03571, Spro_0529, Ent638_0439, b4240)
- treC (Trehalose-6-phosphate hydrolase (EC 3.2.1.93)): 6 of 12 genomes (STM4453, plu3287, CKO_03572, Spro_0528, Ent638_0438, b4239)
- uxuA (Mannonate dehydratase (EC 4.2.1.8)): 6 of 12 genomes (STM3135, CKO_00609, Spro_3238, Ent638_2767, ETAE_2289, b4322)
- ybeD (hypothetical protein): 6 of 12 genomes (STM0636, y1174, KPN_00663, CKO_02527, Ent638_1166, b0631)
- lipB (Octanoate-[acyl-carrier-protein]-protein-N-octanoyltransferase): 6 of 12 genomes (STM0635.S, y1173, KPN_00662, CKO_02528, Ent638_1165, b0630)
- ycfR (hypothetical protein): 6 of 12 genomes (STM1214, KPN_01110, CKO_01942, Spro_4435, Ent638_1627, b1112)
- yfeO (Chloride channel protein): 6 of 12 genomes (STM2404, KPN_02739, CKO_00411, Spro_3408, Ent638_2922, b2389)
- yffB (FIG138056: a glutathione-dependent thiol reductase): 6 of 12 genomes (STM2482, ECA1292, KPN_02804, CKO_00317, Ent638_2966, b2471)
- dapE (N-succinyl-L,L-diaminopimelate desuccinylase (EC 3.5.1.18)): 6 of 12 genomes (STM2483, ECA1291, KPN_02805, CKO_00316, Ent638_2967, b2472)
- aaeA (p-hydroxybenzoic acid efflux system component): 6 of 12 genomes (STM3365, y0178, KPN_03650, Spro_4391, Ent638_3678, b3241)
- aaeB (p-hydroxybenzoic acid efflux system component): 6 of 12 genomes (STM3364, y0177, KPN_03649, Spro_4390, Ent638_3677, b3240)
- yicG (Putative inner membrane protein): 6 of 12 genomes (STM3738, KPN_03994, CKO_05103, Ent638_0094, ETAE_0032, b3646)
- yidA (Phosphatase YidA): 6 of 12 genomes (STM3831, y4109, ECA4428, KPN_04101, CKO_00044, b3697)
- yjcB (hypothetical protein): 6 of 12 genomes (STM4263, KPN_04460, CKO_03830, Spro_2355, Ent638_0263, b4060)
- yjiX (hypothetical protein): 6 of 12 genomes (STM4531, ECA1188, KPN_04775, CKO_03444, b4353, PMI0143)
- yjiA (ATP-binding protein): 6 of 12 genomes (STM4530, ECA1189, KPN_04774, CKO_03445, b4352, PMI0144)

Biological process: Carbon catabolism
Effector: Cyclic 3',5'-AMP
Regulator family: CRP
